YGR026W (SGD:S000003258)
Organism: Saccharomyces cerevisiae S288C
Type: Gene Ontology causal activity model

Annotated activities:
- YGR026W has no recorded molecular function [no data found: GO_REF:0000015]
- YGR026W has no recorded biological process [no data found: GO_REF:0000015]
Other statements:
- YGR026W (located in cell periphery) [high throughput direct assay: PMID 26928762]
- YGR026W (located in endoplasmic reticulum) [high throughput direct assay: PMID 26928762]